EC 3.2.1.73: licheninase (BRENDA) (part 13 of 15)
Reaction: beta-D-glucopyranosyl-(1-3)-beta-D-glucopyranosyl-(1-3)-beta-D-glucopyranosyl-(1-4)-beta-D-glucopyranosyl-(1-3)-beta-D-glucopyranose + 4 H2O = 5 beta-D-glucopyranose

Storage:
- -15°C, stable for 12 months; Hordeum vulgare [Woodward 1982]
- 4°C, 50 mM sodium phosphate, pH 7.8, 300 mM sodium chloride, stable for several weeks; Hordeum vulgare [Stewart 2001]

Organic solvents:
- Ethanol (stable up to concentrations up to 10% w/v); Acetivibrio thermocellus [Schimming 1991]

Crystal structure:
- 1.5 A resolution, native enzyme, 1.6 A resolution, enzyme-inhibitor Glc-beta-1,3-isofagomine-complex, hanging drop vapor diffusion method for the enzyme, sitting drop vapor diffusion method for the complex; Acetivibrio thermocellus [Taylor 2005]
- apo-form and substrate complex structures of mutant V18Y/W203Y, to 1.53 A resolution; Fibrobacter succinogenes [Huang 2012]
- crystal structure to 1.95 A resolution. The enzyme folds into a classic GH16 beta-jellyroll architecture which consists of two beta-sheets atop each other, with the substrate-binding cleft lying on the concave side of the inner beta-sheet. Two BisTris propane molecules are in the positive and negative substrate binding sites; Acetivibrio thermocellus [Chen 2015]
- enzyme-substrate complex, experiments by car-Parinello molecular dynamics simulations combined with force field molecular dynamics QM/MM CPMD, substrate 4-methylumbelliferyl tetrasaccharide; Bacillus sp. (in: Bacteria) [Biarnes 2006]
- H(A16-M) in complex with beta-glucan tetrasaccharide, resolution range from 34.5 A to 1.64 A, hanging-drop vapour diffusion, room temperature; Bacillus sp. (in: Bacteria) [Gaiser 2006]
- hanging drop vapor diffusion method, using 7.5% (v/v) 2-methyl-2,4-pentanediol, 12.5% (w/v) PEG 1000, 12.5% (w/v) PEG 3350, and 0.1 M Tris (base)/Bicine, pH 8.5; Paenibacillus sp. X4 [Baek 2017]
- homology modeling of structure. Amino acid residues expected to form hydrogen bond with beta-glucan, nucleophile Glu134, the acid/base catalyst Glu138, Tyr152 and water mediate hydrogen bonds with Asn55, Gln148, Asn150, Glu160, and Asn211, are found in the active site cleft; Bacillus sp. SJ-10 [Lee 2017b]
- homology modeling of structure. The enzyme is primarily composed of a beta-sheet, with two juxtaposed curved antiparallel beta-sheets consisting of seven strands. It forms a single compact globular domain, creating a deep cavity as a carbohydrate-binding channel for beta-glucan. The carbohydrate-binding region is a type B domain; Bacillus sp. (in: Bacteria) [Lee 2017a]
- hybrid enzyme; Bacillus sp. (in: Bacteria) [Hahn 1995c]
- molecular dynamic simulation and and optimization of residue sites in the calcium region to increase the thermostability; Bacillus tequilensis [Niu 2016b]
- molecular modeling of structure. Residues T2, S5,Y7, N14, S44, N78, S143, Y144, T146, D161, Q163, W209 and K213 are implicated in the contact between two monomers; Bacillus pumilus [Elgharbi 2017]
- molecular modeling of structures of wild-type and mutant K142N/Q203L/N214D does not reveal obvious differences in structure; Bacillus altitudinis [Mao 2016b]
- mutant E85I, at 2.2 A resolution, by hanging-drop vapour-diffusion method at room temperature. The mutant crystallizes in space group P3121 with one molecule in the asymmetric unit, Ca2+ ion-binding site is maintained; Fibrobacter succinogenes [Tsai 2008a]
- mutant F40I, to 1.7 A resolution. Overall globular structures in the wild-type and mutant F40I enzymes do not differ; Fibrobacter succinogenes [Chen 2010]
- mutant W203F of truncated beta-glucanase catalytic domain, residues 1-243, to 1.4 A resolution. Residue W203 is stacked with the glucose product of cellotriose. Two extra calcium ions and a Tris molecule bind to the mutant structure. A Tris molecule, bound to the catalytic residues of E56 and E60, is found at the position normally taken by substrate binding at the -1 subsite. A second Ca2+ ion is found near the residues F152 and E154 on the protein's surface, and a third one near the active site residue D202; Fibrobacter succinogenes [Tsai 2011]
- purified recombinant catalytic domain, sitting drop vapour diffusion method, mixing of 0.002 ml of 30 mg/ml protein in 25 mM Tris pH 7.5, 150 mM NaCl, and 0.002 ml reservori solution containing 0.04 M citric acid, 0.06 M Bis-Tris propane, pH 6.4, 18% w/v PEG 3350, 25°C, 7 days, optimized method, X-ray diffraction structure determination and analysis at 1.95 A resolution, molecular replacement method; Acetivibrio thermocellus [Zhang 2014]
- purified recombinant His-tagged wild-type and mutant enzymes, hanging drop vapour diffusion method, mixing of 0.002 ml of 10 mg/ml protein with 0.002 ml reservoir solution containing 24% PEG 3350 and 100 mM sodium citrate, pH 5.2, 4°C, crystals of enzyme mutant E269S in complex with laminarin oligosaccharides are obtained from 0.002 ml of 13.3 mg/ml protein and 5 mM of purified hexasaccharides,with 0.001 ml of reservoir solution containing 100 mM sodium malonate, imidazole, and boric acid (MIB-buffer), pH 4.0, and 19% of PEG 1500 in hanging drops at 20°C. Single crystals of mutant E269S in complex with MLG trisaccharides are obtained from mixing 0.002 ml 11.7 mg/ml of protein, 0.04% w/v of MLG degradation products with 0.001 ml of reservoir solution containing 100 mM MIB buffer, pH 4.0, 17% of PEG 1500, and 10% of glycerol in hanging drops at 12°C, X-ray diffraction structure determination and analysis at 1.13-1.45 A resolution, molecular replacement method; Zobellia galactanivorans [Labourel 2014]
- purified recombinant mutant V18Y/W203Y alone and in complex with product cellotetraose , from 0.1 M TrisHCl, pH 7.5, 0.3 M calcium acetate, and 29% PEG 5000 MME for the free mutant, and 0.15 M Tris, pH 8.5, 0.4 M calcium acetate and 33% PEG 5000 MME plus soaking in mother liquor with 5 mM cellotetraose for 1 h for the complexed mutant, X-ray diffraction structure determination and analysis at 1.53 A resolution, molecular replacement method; Fibrobacter succinogenes [Huang 2012]
- purified wild-type PtLic16A and inactive mutant E113A in ligand-free form and in complex with the ligands cellobiose, cellotetraose and glucotriose, X-ray diffraction structure determination and analysis at 1.80-2.25 A resolution. Native PtLic16A crystals belong to the space group C2221 and contain four polypeptide chains in an asymmetric unit. The E113A mutant crystals belong to a different space group of C2 and have two protein molecules in an asymmetric unit. The third E113A crystal belongs to space group P21, with four molecules in an asymmetric unit; Paecilomyces sp. 'thermophila', Paecilomyces sp. (in: Eurotiomycetes) [Cheng 2014a]
- the crystal structure of the enzyme is used for structure modelling, PDB ID 3O5S; Bacillus subtilis [Furtado 2013]
- the structure of Gluc5_26A adopts a stable trimeric quaternary structure also observable in solution. The N-terminal region protrudes into the active site of an adjacent monomer. The N-terminus governs the substrate specificity of Gluc5_26A. Its deletion opens the enzyme cleft at the -3 subsite and turns the enzyme into an endo-beta(1,4)-glucanase; Saccharophagus degradans [Lafond 2016]
- to 1.8 A resolution; Paenibacillus sp. X4 [Baek 2017]
- truncated form of enzyme containing the catalytic domain from amino acid 1-258, seleno-methionine labeled protein; Fibrobacter succinogenes [Tsai 2003]

Cloning:
- C-terminally truncated (10 kDa), overexpression in Escherichia coli BL21 (DE3) and Pichia pastoris X-33, mutants with increased catalytic efficiency and thermotolerance; Fibrobacter succinogenes [Wen 2005]
- DNA and amino acid sequence determination and analysis, sequence comparisons, and phylogenetic analysis. Recombinant expression of the enzyme fused to the Trx-tag/His-tag/S-tag sequences in Escherichia coli strain BL21 (DE3), the enzyme is located in the cell lysate and the cell culture supernatant; Bacillus altitudinis [Mao 2013]
- expressed in Escherichia coli; Thermotoga maritima, Secale cereale [Abdul Sattar Khan 2007, Yaish 2006]
- expressed in Escherichia coli BL21(DE3) cells; Paenibacillus barengoltzii, Bacillus tequilensis [Zhang 2017, Niu 2016b]
- expressed in Escherichia coli BL21/pET21a; uncultured microorganism [Chang 2011]
- expressed in Escherichia coli strain BL21 (DE3); Bacillus licheniformis [Teng 2006]
- expressed in Lactobacillus reuteri strain Pg4; Fibrobacter succinogenes [Liu 2007]
- expressed in Nicotiana benthamina as fusion protein; Acetivibrio thermocellus [Chichester 2007]
- expressed in Pichia pastoris strain GS115; Bacillus licheniformis [Teng 2007]
- expression as GST-fusion protein; Bacillus subtilis [Jung 2010]
- expression in Escherichia coli; Fibrobacter succinogenes, Orpinomyces sp., Brevibacillus brevis, Hordeum vulgare, Bacillus amyloliquefaciens, Acetivibrio thermocellus, Bacillus licheniformis, Bacillus tequilensis, Paenibacillus barengoltzii, Bacillus altitudinis, Thermotoga maritima [Irvin 1988, Erfle 1988, Chen 1997, Louw 1993, Stewart 2001, Tsai 2011, Sun 2011, Jia 2016, Fernandes 2016, Gao 2016, Niu 2017, Zhang 2017, Mao 2016b, Niu 2016b, Khan 2007]
- expression in Escherichia coli and Pichia pastoris; Fibrobacter succinogenes [Huang 2012]
- expression in Escherichia coli, isolation and characterization of the gene; Hordeum vulgare [Litts 1990]
- expression in Pichia pastoris; Bispora sp., Paecilomyces sp. 'thermophila', Bacillus subtilis [Luo 2010, Hua 2010, Pei 2015]
- expression in Pichia pastoris and Escherichia coli, recombinant enzmye expressed in Pichia pastoris shows higher specific activity; Acetivibrio thermocellus [Chen 2015]
- expression of His-tagged wild-type and mutant enzymes in Escherichia coli strain BL21(DE3); Fibrobacter succinogenes [Liu 2012]
- expression of His-tagged wild-type and mutant enzymes in Escherichia coli strain BL21(DE3), heterologous expression of extracellular wild-type and mutant enzymes in Pichia pastoris; Fibrobacter succinogenes [Huang 2012]
- expression of the His-tagged isolated catalytic domain of the enzyme, residues 31-251, in Escherichia coli strain BL21trxB(DE3) with an extra linker AGAGA at its N-terminus; Acetivibrio thermocellus [Zhang 2014]
- expression of the N-terminally His-tagged enzyme with or without inteins, constructs for linear and circular enzymes, in Escherichia coli strains BL21(DE3) or JM109(DE3). The inteins are spliced out; Bacillus licheniformis [van Lieshout 2012]
- expression of wild-type enzyme and mutant circular enzyme constructs in Escherichia coli strain XL1-Blue; Acetivibrio thermocellus [Tyurin 2015]
- gene AFUA_6G01800 or Af-egl7, DNA and amino acid sequnce determination and analysis, sequence comparisons, quantitative RT-PCR exoression analysis, recombinant expression in Escherichia coli strain Rosetta (DE3) pLysS in inclusion bodies, subcloning in Escherichia coli strain DH10beta; Aspergillus fumigatus [Bernardi 2018]
- gene beg1, recombinant expression in Saccharomyces cerevisiae, the enzyme is secreted; Bacillus subtilis [Goldenkova-Pavlova 2018]
- gene bg1, recombinant expression in Escherichia coli and in Pichia pastoris; Bacillus licheniformis [Goldenkova-Pavlova 2018]
- gene bg1314, DNA and amino acid sequence determination and analysis, recombinant expression of C-terminally His-tagged enzyme in Escherichia coli strain BL21; Bacillus sp. (in: Bacteria) [Kim 2013]
- gene bga1, recombinant expression in Escherichia coli, the enzyme is secreted; Bacillus sp. N137 [Goldenkova-Pavlova 2018]
- gene bgc, recombinant expression in Bacillus subtilis and in Bacillus megaterium; Niallia circulans [Goldenkova-Pavlova 2018]
- gene bgi, recombinant expression in Escherichia coli, the enzyme is secreted; Bacillus sp. A3, Paenibacillus macerans [Goldenkova-Pavlova 2018]
- gene bgl, recombinant expression in Escherichia coli, the enzyme is secreted; Bacillus amyloliquefaciens [Goldenkova-Pavlova 2018]
- gene bgl5-1, expression of His-tagged enzyme in Escherichia coli strain BL21(DE3), subcloning in Escherichia coli strain JM109; Bacillus tequilensis [Wang 2014]
- gene bgl5-1, recombinant expression in Escherichia coli, the enzyme is secreted; Bacillus tequilensis [Goldenkova-Pavlova 2018]
- gene bglA, recombinant expression in Escherichia coli; Rhodothermus marinus [Goldenkova-Pavlova 2018]
- gene bglA13, DNA and amino acid sequence determination and analysis, phylogenetic analysis, recombinant expression in Escherichia coli; Neocallimastix patriciarum [Hung 2012]
- gene bglA16, DNA and amino acid sequence determination and analysis, phylogenetic analysis, recombinant expression in Escherichia coli; Neocallimastix patriciarum [Hung 2012]
- gene bglA51, DNA and amino acid sequence determination and analysis, phylogenetic analysis, recombinant expression in Escherichia coli; Neocallimastix patriciarum [Hung 2012]
- gene bglBB, recombinant expression in Escherichia coli, the enzyme is secreted; Brevibacillus brevis [Goldenkova-Pavlova 2018]
- gene bglM2, DNA and amino acid sequence determination and analysis, phylogenetic analysis, recombinant expression in Escherichia coli; Neocallimastix patriciarum [Hung 2012]
- gene bglS, expression of mutant chimeric laccase/beta-1,3-1,4-glucanase enzyme in Escherichia coli; Bacillus subtilis [Furtado 2013]
- gene bglS, recombinant expression in Escherichia coli; Ruminococcus albus [Goldenkova-Pavlova 2018]
- gene bglS, recombinant expression in Escherichia coli, in Saccharomyces cerevisiae, in plants, and in mammalian cells, the enzyme is secreted; Acetivibrio thermocellus [Goldenkova-Pavlova 2018]
- gene bglS, recombinant expression in Saccharomyces cerevisiae; Bacillus subtilis [Goldenkova-Pavlova 2018]
- gene bp_cel9A, DNA and amino acid sequence determination and analysis, sequence comparisons and phylogenetic analysis, recombinant expression of His-tagged enzyme in Escherichia coli strain BL21; uncultured bacterium [Schroeder 2018]
- gene FSU_0226, recombinant expression in Escherichia coli and in Pichia pastoris; Fibrobacter succinogenes [Goldenkova-Pavlova 2018]
- gene gcs2, recombinant expression in Escherichia coli, the enzyme is secreted; Bacillus velezensis [Goldenkova-Pavlova 2018]
- gene lic16A, recombinant expression in Escherichia coli; Paenibacillus barcinonensis [Goldenkova-Pavlova 2018]
- gene LicB, expression of mature enzyme and isolated catalytic domain, as well as of the enzyme truncation mutants in Escherichia coli strain BL21; Acetivibrio thermocellus [Niu 2010]
- gene licB, recombinant expression in Escherichia coli and in Pichia pastoris; Acetivibrio thermocellus [Goldenkova-Pavlova 2018]
- gene mt-lic, genomic library screening, DNA and amino acid sequence determination and analysis, phylogenetic tree and sequence comparisons, recombinant expression in Escherichia coli strain C43(DE3); uncultured microorganism [Kim 2014]
- gene NFEg16A, sequence comparisons, recombinant expression of His-tagged enzyme in Escherichia coli strain BL21(DE3) as intracellular soluble protein; uncultured Paecilomyces [Ali 2019]
- gene OsEGL1, DNA and amino acid sequence determination and analysis, sequence comparison and phylogenetic analysis, functional expression od GST-tagged EGL1 in Escherichia coli; Oryza sativa Japonica Group [Akiyama 2009]
- gene OsEGL2, DNA and amino acid sequence determination and analysis, sequence comparison and phylogenetic analysis, functional expression of GST-tagged EGL2 in Escherichia coli; Oryza sativa [Akiyama 2009]
- gene plicA, DNA and amino acid sequence determination and analysis, sequence comparison and phylogenetic tree, subcloning in Escherichia coli strain DH5alpha, recombinant expression of His-tagged enzyme in Escherichia coli strain BL21(DE3); Paenibacillus sp. [Cheng 2014b]
- gene PtLic16A, DNA and amino acid sequence determination and analysis, expression of His-tagged wild-type and mutant enzymes in Escherichia coli strain BL21(DE3); Paecilomyces sp. 'thermophila' [Jia 2012]
- gene RmLic16A, DNA and amino acid sequence determination and analysis, sequence comparisons; Rhizomucor miehei [Tang 2012]
- gene SU40-glu, expression of His-tagged enzyme in Escherichia coli strain BL21(DE3); Bacillus subtilis [Masilamani 2013]
- gene US8_01508, recombinant expression in Escherichia coli, the enzyme is secreted; Bacillus altitudinis [Goldenkova-Pavlova 2018]
- gene Zobellia_2431, DNA and amino acid sequence determination and analysis, expression of His-tagged wild-type and mutant enzymes in Escherichia coli strain BL21(DE3); Zobellia galactanivorans [Labourel 2014]
- hybrid beta-glucanase enzyme H1 which contains the 107 amino-terminal residues of mature Bacillus amyloliquefaciens beta-glucanase and the 107 carboxyl-terminal amino acid residues of Bacillus beta-glucanase and hybrid enzyme H2 which consists of the 105 amino-terminal residues from the Bacillus macerans enzyme and the carboxyl-terminal 107 amino acids from Bacillus amyloliquefaciens, expression in Escherichia coli; Bacillus amyloliquefaciens, Paenibacillus macerans [Borriss 1989]
- hybrid enzymes containing 16, 36, 78, or 152 amino acid N-terminal sequence derived from Bacillus amyloliquefaciens 1,3-1,4-beta-D-glucan glucanohydrolase followed by a C-terminal segment derived from Bacillus macerans 1,3-1,4-beta-D-glucan glucanohydrolase, expression in Escherichia coli; Bacillus amyloliquefaciens, Paenibacillus macerans [Olsen 1991]
- hybrid from Bacillus macerans and Bacillus amyloliquefaciens; Bacillus sp. (in: Bacteria) [Biarnes 2006]
- hybrid from Bacillus macerans and Bacillus amyloliquefaciens, H(A16-M); Bacillus sp. (in: Bacteria) [Gaiser 2006]
- into pET3a vector and expressed in Escherichia coli strain BL21(DE3)pLysS; Synechocystis sp. PCC 6803 [Fukamizo 2008]
- overexpression in Escherichia coli XL1-blue and BL21 with His-tag; Acetivibrio thermocellus [Taylor 2005]
- plasmid carrying the truncated 1,3-1,4-beta-D-glucanase gene in the pET26b(+) vector, transformed into Escherichia coli XL1-Blue. Overexpression of the truncated form and mutants in Escherichia coli BL21 (DE3) cells; Fibrobacter succinogenes [Tsai 2008a]
- recombinant expression and secretion from Bacillus subtilis strain WB800 using vector pP43JM2; Acetivibrio thermocellus [Luo 2014]
- recombinant expression in Escherichia coli; Bacillus sp. SJ-10, Bacillus subtilis, Paenibacillus barengoltzii [Goldenkova-Pavlova 2018]
- recombinant expression in Escherichia coli and in Pichia pastoris; Bacillus subtilis [Goldenkova-Pavlova 2018]
- recombinant expression in Escherichia coli, and in Mus musculus, and in Sus scrofa parotid gland; Paenibacillus polymyxa [Goldenkova-Pavlova 2018]
- recombinant expression in transgenic Nicotiana tabacum plants; Acetivibrio thermocellus [Abdeev 2009]
- recombinant expression of His-tagged enzyme in Escherichia coli strain BL21(DE3); Bacillus amyloliquefaciens [Niu 2014]
- recombinant expression, the enzyme is secreted; Bacillus pumilus [Goldenkova-Pavlova 2018]
- transgenic barley expressing a protein-engineered, thermostable (1,3-1,4)-beta-glucanase during germination; Hordeum vulgare [Jensen 1996]
- wild-type and mutants cloned into vector pET26b(+) and expressed in Escherichia coli BL21 (DE3); Fibrobacter succinogenes [Lin 2009]

References:
[Irvin 1988] Irvin, J.E.; Teather, R.M. Cloning and expression of a Bacteroides succinogenes mixed-linkage beta-glucanase (1,3-1,4-beta-D-glucan 4-glucanohydrolase) gene in Escherichia coli (1988), Appl. Environ. Microbiol., 54, 2672-2676.
[Erfle 1988] Erfle, J.D.; Teather, R.M.; Wood, P.J.; Irvin, J.E. Purification and properties of a 1,3-1,4-beta-D-glucanase (lichenase, 1,3-1,4-beta-D-glucan 4-glucanohydrolase, EC 3.2.1.73) from Bacteroides succinogenes cloned in Escherichia coli (1988), Biochem. J., 255, 833-841.
[Woodward 1982] Woodward, J.R.; Fincher, G.B. Purification and chemical properties of two 1,3;1,4-beta-glucan endohydrolases from germinating barley (1982), Eur. J. Biochem., 121, 663-669.
[Borriss 1989] Borriss, R.; Olsen, O.; Thomsen, K.K.; von Wettstein, D. Hybrid Bacillus endo-(1-3,1-4)-beta-glucanases: construction of recombinant genes and molecular properties of the gene products (1989), Carlsberg Res. Commun., 54, 41-54.
[Chen 1997] Chen, H.; Li, X.L.; Ljungdahl, L.G. Sequencing of a 1,3-1,4-beta-D-glucanase (lichenase) from the anaerobic fungus Orpinomyces strain PC-2: properties of the enzyme expressed in Escherichia coli and evidence that the gene has a bacterial origin (1997), J. Bacteriol., 179, 6028-6034.
[Jensen 1996] Jensen, L.G.; Olsen, O.; Kops, O.; Wolf, N.; Thomsen, K.K.; von Wettstein, D. Transgenic barley expressing a protein-engineered, thermostable (1,3-1,4)-beta-glucanase during germination (1996), Proc. Natl. Acad. Sci. USA, 93, 3487-3491.
[Louw 1993] Louw, M.E.; Reid, S.J. Characterization, cloning and sequencing of a thermostable endo-(1,3-1,4)beta-glucanase-encoding gene from an alkalophilic Bacillus brevis (1993), Appl. Microbiol. Biotechnol., 38, 507-513.
[Olsen 1991] Olsen, O.; Borrisss, R.; Simon, O.; Thomsen, K.K. Hybrid Bacillus (1-3,1-4)-beta-glucanases: engineering thermostable enzymes by construction of hybrid genes (1991), Mol. Gen. Genet., 225, 177-185.
[Litts 1990] Litts, J.C.; Simmons, C.R.; Karrer, E.E.; Huang, N.; Rodriguez, R.L. The isolation and characterization of a barley 1,3-1,4-beta-glucanase gene (1990), Eur. J. Biochem., 194, 831-838.
[Schimming 1991] Schimming, S.; Schwarz, W.H.; Staudenbauer, W.L. Properties of a thermoactive beta-1,3-1,4-glucanase (lichenase) from Clostridium thermocellum expressed in Escherichia coli (1991), Biochem. Biophys. Res. Commun., 177, 447-452.
[Hahn 1995c] Hahn, M.; Keitel, T.; Heinemann, U. Crystal and molecular structure at 0.16-nm resolution of the hybrid Bacillus endo-1,3-1,4-beta-D-glucan 4-glucanohydrolase H(A16-M) (1995), Eur. J. Biochem., 232, 849-858.
[Tsai 2003] Tsai, L.C.; Shyur, L.F.; Lee, S.H.; Lin, S.S.; Yuan, H.S. Crystal structure of a natural circularly permuted jellyroll protein: 1,3-1,4-beta-D-glucanase from Fibrobacter succinogenes (2003), J. Mol. Biol., 330, 607-620.
[Stewart 2001] Stewart, R.J.; Varghese, J.N.; Garrett, T.P.J.; Hoj, P.B.; Fincher, G.B. Mutant barley (1-3,1-4)-beta-glucan endohydrolases with enhanced thermostability (2001), Protein Eng., 14, 245-253.
[Gaiser 2006] Gaiser, O.J.; Piotukh, K.; Ponnuswamy, M.N.; Planas, A.; Borriss, R.; Heinemann, U. Structural basis for the substrate specificity of a Bacillus 1,3-1,4-beta-glucanase (2006), J. Mol. Biol., 357, 1211-1225.
[Wen 2005] Wen, T.N.; Chen, J.L.; Lee, S.H.; Yang, N.S.; Shyur, L.F. A truncated Fibrobacter succinogenes 1,3-1,4-beta-D-glucanase with improved enzymatic activity and thermotolerance (2005), Biochemistry, 44, 9197-9205.
[Taylor 2005] Taylor, E.J.; Goyal, A.; Guerreiro, C.I.; Prates, J.A.; Money, V.A.; Ferry, N.; Morland, C.; Planas, A.; Macdonald, J.A.; Stick, R.V.; Gilbert, H.J.; Fontes, C.M.; Davies, G.J. How family 26 glycoside hydrolases orchestrate catalysis on different polysaccharides: structure and activity of a Clostridium thermocellum lichenase, CtLic26A (2005), J. Biol. Chem., 280, 32761-32767.
[Biarnes 2006] Biarnes, X.; Nieto, J.; Planas, A.; Rovira, C. Substrate distortion in the Michaelis complex of Bacillus 1,3-1,4-beta-glucanase. Insight from first principles molecular dynamics simulations (2006), J. Biol. Chem., 281, 1432-1441.
[Teng 2006] Teng, D.; Wang, J.H.; Fan, Y.; Yang, Y.L.; Tian, Z.G.; Luo, J.; Yang, G.P.; Zhang, F. Cloning of beta-1,3-1,4-glucanase gene from Bacillus licheniformis EGW039 (CGMCC 0635) and its expression in Escherichia coli BL21 (DE3) (2006), Appl. Microbiol. Biotechnol., 72, 705-712.
[Teng 2007] Teng, D.; Fan, Y.; Yang, Y.L.; Tian, Z.G.; Luo, J.; Wang, J.H. Codon optimization of Bacillus licheniformis beta-1,3-1,4-glucanase gene and its expression in Pichia pastoris (2007), Appl. Microbiol. Biotechnol., 74, 1074-1083.
[Liu 2007] Liu, J.R.; Yu, B.; Zhao, X.; Cheng, K.J. Coexpression of rumen microbial beta-glucanase and xylanase genes in Lactobacillus reuteri (2007), Appl. Microbiol. Biotechnol., 77, 117-124.
[Abdul Sattar Khan 2007] Abdul Sattar Khan, M.; Akbar, M.; Kitaoka, M.; Hayashi, K. A unique thermostable lichenase from Thermotoga maritima MSB8 with divergent substrate specificity (2007), Indian J. Biotechnol., 6, 315-320.
[Yaish 2006] Yaish, M.W.; Doxey, A.C.; McConkey, B.J.; Moffatt, B.A.; Griffith, M. Cold-active winter rye glucanases with ice-binding capacity (2006), Plant Physiol., 141, 1459-1472.
[Chichester 2007] Chichester, J.A.; Musiychuk, K.; de la Rosa, P.; Horsey, A.; Stevenson, N.; Ugulava, N.; Rabindran, S.; Palmer, G.A.; Mett, V.; Yusibov, V. Immunogenicity of a subunit vaccine against Bacillus anthracis (2007), Vaccine, 25, 3111-3114.
[Tsai 2008a] Tsai, L.C.; Huang, H.C.; Hsiao, C.H.; Chiang, Y.N.; Shyur, L.F.; Lin, Y.S.; Lee, S.H. Mutational and structural studies of the active-site residues in truncated Fibrobacter succinogenes1,3-1,4-beta-D-glucanase (2008), Acta Crystallogr. Sect. D, 64, 1259-1266.
[Fukamizo 2008] Fukamizo, T.; Hayashi, K.; Tamoi, M.; Fujimura, Y.; Kurotaki, H.; Kulminskaya, A.; Kitaoka, M. Enzymatic hydrolysis of 1,3-1,4-beta-glucosyl oligosaccharides by 1,3-1,4-beta-glucanase from Synechocystis PCC6803: a comparison with assays using polymer and chromophoric oligosaccharide substrates (2008), Arch. Biochem. Biophys., 478, 187-194.
[Lin 2009] Lin, Y.S.; Tsai, L.C.; Lee, S.H.; Yuan, H.S.; Shyur, L.F. Structural and catalytic roles of residues located in beta13 strand and the following beta - turn loop in Fibrobacter succinogenes 1,3-1,4-beta-D-glucanase (2009), Biochim. Biophys. Acta, 1790, 231-239.
[Luo 2010] Luo, H.; Yang, J.; Yang, P.; Li, J.; Huang, H.; Shi, P.; Bai, Y.; Wang, Y.; Fan, Y.; Yao, B. Gene cloning and expression of a new acidic family 7 endo-beta-1,3-1,4-glucanase from the acidophilic fungus Bispora sp. MEY-1 (2010), Appl. Microbiol. Biotechnol., 85, 1015-1023.
[Niu 2010] Niu, D.; Zhou, X.X.; Yuan, T.Y.; Lin, Z.W.; Ruan, H.; Li, W.F. Effect of the C-terminal domains and terminal residues of catalytic domain on enzymatic activity and thermostability of lichenase from Clostridium thermocellum (2010), Biotechnol. Lett., 32, 963-967.
[Abdeev 2009] Abdeev, R.M.; Abdeeva, I.A.; Bruskin, S.S.; Musiychuk, K.A.; Goldenkova-Pavlova, I.V.; Piruzian, E.S. Bacterial thermostable beta-glucanases as a tool for plant functional genomics (2009), Gene, 436, 81-89.
[Akiyama 2009] Akiyama, T.; Jin, S.; Yoshida, M.; Hoshino, T.; Opassiri, R.; Ketudat Cairns, J.R. Expression of an endo-(1,3;1,4)-beta-glucanase in response to wounding, methyl jasmonate, abscisic acid and ethephon in rice seedlings (2009), J. Plant Physiol., 166, 1814-1825.
[Hua 2010] Hua, C.; Yan, Q.; Jiang, Z.; Li, Y.; Katrolia, P. High-level expression of a specific beta-1,3-1,4-glucanase from the thermophilic fungus Paecilomyces thermophila in Pichia pastoris (2010), Appl. Microbiol. Biotechnol., 88, 509-518.
[Huang 2012] Huang, J.W.; Cheng, Y.S.; Ko, T.P.; Lin, C.Y.; Lai, H.L.; Chen, C.C.; Ma, Y.; Zheng, Y.; Huang, C.H.; Zou, P.; Liu, J.R.; Guo, R.T. Rational design to improve thermostability and specific activity of the truncated Fibrobacter succinogenes 1,3-1,4-beta-D-glucanase (2012), Appl. Microbiol. Biotechnol., 94, 111-121.
[Tsai 2011] Tsai, L.C.; Hsiao, C.H.; Liu, W.Y.; Yin, L.M.; Shyur, L.F. Structural basis for the inhibition of 1,3-1,4-beta-D-glucanase by noncompetitive calcium ion and competitive Tris inhibitors (2011), Biochem. Biophys. Res. Commun., 407, 593-598.
[Sun 2011] Sun, J.; Wang, H.; Lv, W.; Ma, C.; Lou, Z.; Dai, Y. Construction and characterization of a fusion beta-1,3-1,4-glucanase to improve hydrolytic activity and thermostability (2011), Biotechnol. Lett., 33, 2193-2199.
[Jung 2010] Jung, Y.J.; Lee, Y.S.; Park, I.H.; Chandra, M.S.; Kim, K.K.; Choi, Y.L. Molecular cloning, purification and characterization of thermostable beta-1,3-1,4 glucanase from Bacillus subtilis A8-8 (2010), Indian J. Biochem. Biophys., 47, 203-210.
[Chen 2010] Chen, J.; Tsai, L.; Huang, H.; Shyur, L. Structural and catalytic roles of amino acid residues located at substrate-binding pocket in Fibrobacter succinogenes 1,3-1,4-beta-D-glucanase (2010), Proteins Struct. Funct. Bioinform., 78, 2820-2830.
[Chang 2011] Chang, L.; Ding, M.; Bao, L.; Chen, Y.; Zhou, J.; Lu, H. Characterization of a bifunctional xylanase/endoglucanase from yak rumen microorganisms (2011), Appl. Microbiol. Biotechnol., 90, 1933-1942.
[Zhang 2014] Zhang, L.; Zhao, P.; Chen, C.C.; Huang, C.H.; Ko, T.P.; Zheng, Y.; Guo, R.T. Preliminary X-ray diffraction analysis of a thermophilic beta-1,3-1,4-glucanase from Clostridium thermocellum (2014), Acta Crystallogr. Sect. F, 70, 946-948.
[van Lieshout 2012] van Lieshout, J.F.; Perez Gutierrez, O.N.; Vroom, W.; Planas, A.; de Vos, W.M.; van der Oost, J.; Koutsopoulos, S. Thermal stabilization of an endoglucanase by cyclization (2012), Appl. Biochem. Biotechnol., 167, 2039-2053.
[Mao 2013] Mao, S.; Lu, Z.; Zhang, C.; Lu, F.; Bie, X. Purification, characterization, and heterologous expression of a thermostable beta-1,3-1,4-glucanase from Bacillus altitudinis YC-9 (2013), Appl. Biochem. Biotechnol., 169, 960-975.
[Luo 2014] Luo, Z.; Gao, Q.; Li, X.; Bao, J. Cloning of LicB from Clostridium thermocellum and its efficient secretive expression of thermostable beta-1,3-1,4-glucanase (2014), Appl. Biochem. Biotechnol., 173, 562-570.
[Wang 2014] Wang, J.; Niu, C.; Liu, X.; Chen, X.; Li, Q. Characterization of a new 1,3-1,4-beta-glucanase gene from Bacillus tequilensis CGX5-1 (2014), Appl. Biochem. Biotechnol., 173, 826-837.
[Hung 2012] Hung, Y.L.; Chen, H.J.; Liu, J.C.; Chen, Y.C. Catalytic efficiency diversification of duplicate beta-1,3-1,4-glucanases from Neocallimastix patriciarum J11 (2012), Appl. Environ. Microbiol., 78, 4294-4300.
[Cheng 2014a] Cheng, Y.S.; Huang, C.H.; Chen, C.C.; Huang, T.Y.; Ko, T.P.; Huang, J.W.; Wu, T.H.; Liu, J.R.; Guo, R.T. Structural and mutagenetic analyses of a 1,3-1,4-beta-glucanase from Paecilomyces thermophila (2014), Biochim. Biophys. Acta, 1844, 366-373.
[Tyurin 2015] Tyurin, A.; Sadovskaya, N.; Nikiforova, K.; Mustafaev, O.; Komakhin, R.; Fadeev, V.; Goldenkova-Pavlova, I. Clostridium thermocellum thermostable lichenase with circular permutations and modifications in the N-terminal region retains its activity and thermostability (2015), Biochim. Biophys. Acta, 1854, 10-19.
[Masilamani 2013] Masilamani, R.; Sharma, O.P.; Muthuvel, S.K.; Natarajan, S. Cloning, expression of beta-1,3-1,4 glucanase from Bacillus subtilis SU40 and the effect of calcium ion on the stability of recombinant enzyme: in vitro and in silico analysis (2013), Bioinformation, 9, 958-962.
[Kim 2013] Kim, Y.R.; Kim, E.Y.; Lee, J.M.; Kim, J.K.; Kong, I.S. Characterisation of a novel Bacillus sp. SJ-10 beta-1,3-1,4-glucanase isolated from jeotgal, a traditional Korean fermented fish (2013), Bioprocess Biosyst. Eng., 36, 721-727.
[Niu 2014] Niu, C.; Zhu, L.; Wang, J.; Li, Q. Simultaneous enhanced catalytic activity and thermostability of a 1,3-1,4-beta-glucanase from Bacillus amyloliqueformis by chemical modification of lysine residues (2014), Biotechnol. Lett., 36, 2453-2460.
[Cheng 2014b] Cheng, R.; Xu, L.; Wang, S.; Wang, Y.; Zhang, J. Recombinant expression and characterization of an acid-, alkali- and salt-tolerant beta-1,3-1,4-glucanase from Paenibacillus sp. S09 (2014), Biotechnol. Lett., 36, 797-803.
[Tang 2012] Tang, Y.; Yang, S.; Yan, Q.; Zhou, P.; Cui, J.; Jiang, Z. Purification and characterization of a novel beta-1,3-1,4-glucanase (lichenase) from thermophilic Rhizomucor miehei with high specific activity and its gene sequence (2012), J. Agric. Food Chem., 60, 2354-2361.
[Labourel 2014] Labourel, A.; Jam, M.; Jeudy, A.; Hehemann, J.H.; Czjzek, M.; Michel, G. The beta-glucanase ZgLamA from Zobellia galactanivorans evolved a bent active site adapted for efficient degradation of algal laminarin (2014), J. Biol. Chem., 289, 2027-2042.
[Jia 2012] Jia, H.; Li, Y.; Liu, Y.; Yan, Q.; Yang, S.; Jiang, Z. Engineering a thermostable beta-1,3-1,4-glucanase from Paecilomyces thermophila to improve catalytic efficiency at acidic pH (2012), J. Biotechnol., 159, 50-55.
[Kim 2014] Kim, S.Y.; Oh, D.B.; Kwon, O. Characterization of a lichenase isolated from soil metagenome (2014), J. Microbiol. Biotechnol., 24, 1699-1706.
[Liu 2012] Liu, W.; Lin, Y.; Jeng, W.; Chen, J.; Wang, A.; Shyur, L. Engineering of dual-functional hybrid glucanases (2012), Protein Eng. Des. Sel., 25, 771-780.
[Furtado 2013] Furtado, G.; Ribeiro, L.; Lourenzoni, M.; Ward, R. A designed bifunctional laccase/beta-1,3-1,4-glucanase enzyme shows synergistic sugar release from milled sugarcane bagasse (2013), Protein Eng. Des. Sel., 26, 15-23.
[Jia 2016] Jia, L.; Budinova, G.; Takasugi, Y.; Noda, S.; Tanaka, T.; Ichinose, H.; Goto, M.; Kamiya, N. Synergistic degradation of arabinoxylan by free and immobilized xylanases and arabinofuranosidase (2016), Biochem. Eng. J., 114, 268-275.
[Chen 2015] Chen, C.C.; Huang, J.W.; Zhao, P.; Ko, T.P.; Huang, C.H.; Chan, H.C.; Huang, Z.; Liu, W.; Cheng, Y.S.; Liu, J.R.; Guo, R.T. Structural analyses and yeast production of the beta-1,3-1,4-glucanase catalytic module encoded by the licB gene of Clostridium thermocellum (2015), Enzyme Microb. Technol., 71, 1-7.
[Lee 2017a] Lee, J.M.; Moon, S.Y.; Kim, Y.R.; Kim, K.W.; Lee, B.J.; Kong, I.S. Improvement of thermostability and halostability of beta-1,3-1,4-glucanase by substituting hydrophobic residue for Lys(48) (2017), Int. J. Biol. Macromol., 94, 594-602.
[Pei 2015] Pei, H.; Guo, X.; Yang, W.; Lv, J.; Chen, Y.; Cao, Y. Directed evolution of a beta-1,3-1,4-glucanase from Bacillus subtilis MA139 for improving thermal stability and other characteristics (2015), J. Basic Microbiol., 55, 869-878.
[Lafond 2016] Lafond, M.; Sulzenbacher, G.; Freyd, T.; Henrissat, B.; Berrin, J.G.; Garron, M.L. The quaternary structure of a glycoside hydrolase dictates specificity toward beta-glucans (2016), J. Biol. Chem., 291, 7183-7194.
[Fernandes 2016] Fernandes, V.; Costa, M.; Ribeiro, T.; Serrano, L.; Cardoso, V.; Santos, H.; Lordelo, M.; Ferreira, L.; Fontes, C. 1,3-1,4-beta-Glucanases and not 1,4-beta-glucanases improve the nutritive value of barley-based diets for broilers (2016), Anim. Feed Sci. Technol., 211, 153-163 .
[Baek 2017] Baek, S.C.; Ho, T.H.; Lee, H.W.; Jung, W.K.; Gang, H.S.; Kang, L.W.; Kim, H. Improvement of enzyme activity of beta-1,3-1,4-glucanase from Paenibacillus sp. X4 by error-prone PCR and structural insights of mutated residues (2017), Appl. Microbiol. Biotechnol., 101, 4073-4083 .
[Gao 2016] Gao, Z. Purification and characterization of a novel lichenase from Bacillus licheniformis GZ-2 (2016), Biotechnol. Appl. Biochem., 63, 249-256 .
[Niu 2017] Niu, C.; Zhu, L.; Hill, A.; Alex Speers, R.; Li, Q. Construction of a highly thermostable 1,3-1,4-beta-glucanase by combinational mutagenesis and its potential application in the brewing industry (2017), Biotechnol. Lett., 39, 113-122 .
[Zhang 2017] Zhang, B.; Liu, Y.; Yang, H.; Yan, Q.; Yang, S.; Jiang, Z.Q.; Li, S. Biochemical properties and application of a novel beta-1,3-1,4-glucanase from Paenibacillus barengoltzii (2017), Food Chem., 234, 68-75 .
[Lee 2017b] Lee, J.M.; Moon, S.Y.; Kim, Y.R.; Kim, K.W.; Lee, B.J.; Kong, I.S. Improvement of thermostability and halostability of endo-1,3-1,4-glucanase by substituting hydrophobic residue for Lys (2017), Int. J. Biol. Macromol., 94, 594-602 .
[Elgharbi 2017] Elgharbi, F.; Ben Hlima, H.; Ameri, R.; Bejar, S.; Hmida-Sayari, A. A trimeric and thermostable lichenase from B. pumilus US570 strain Biochemical and molecular characterization (2017), Int. J. Biol. Macromol., 95, 273-280 .
[Mao 2016b] Mao, S.; Gao, P.; Lu, Z.; Lu, F.; Zhang, C.; Zhao, H.; Bie, X. Engineering of a thermostable beta-1,3-1,4-glucanase from Bacillus altitudinis YC-9 to improve its catalytic efficiency (2016), J. Sci. Food Agric., 96, 109-115 .
[Niu 2016b] Niu, C.; Zhu, L.; Xu, X.; Li, Q. Rational design of disulfide bonds increases thermostability of a mesophilic 1,3-1,4-beta-glucanase from Bacillus terquilensis (2016), PLoS ONE, 11, e0154036 .
[Khan 2007] Khan, M.; Akbar, M.; Kitaoka, M.; Hayashi, K. A unique thermostable lichenase from Thermotoga maritima MSB8 with divergent substrate specificity (2007), Indian J. Biotechnol., 6, 315-320 .
[Goldenkova-Pavlova 2018] Goldenkova-Pavlova, I.V.; Tyurin, A.A.; Mustafaev, O.N. The features that distinguish lichenases from other polysaccharide-hydrolyzing enzymes and the relevance of lichenases for biotechnological applications (2018), Appl. Microbiol. Biotechnol., 102, 3951-3965 .
[Ali 2019] Ali, B.; Yi, Z.; Fang, Y.; Chen, L.; He, K.; Liu, D.; Luo, H.; Zhao, D.; Zheng, J.; He, H.; Jin, Y.; Zhao, H. Characterization of a fungal thermostable endoglucanase from Chinese Nong-flavor daqu by metatranscriptomic method (2019), Int. J. Biol. Macromol., 121, 183-190 .
[Bernardi 2018] Bernardi, A.V.; de Gouvea, P.F.; Gerolamo, L.E.; Yonamine, D.K.; de Lourdes de Lima Balico, L.; Uyemura, S.A.; Dinamarco, T.M. Functional characterization of GH7 endo-1,4-beta-glucanase from Aspergillus fumigatus and its potential industrial application (2018), Protein Expr. Purif., 150, 1-11 .
[Schroeder 2018] Schroeder, C.; Burkhardt, C.; Busch, P.; Schirrmacher, G.; Claren, J.; Antranikian, G. Characterization of a theme C glycoside hydrolase family 9 endo-beta-glucanase from a biogas reactor metagenome (2018), Protein J., 37, 454-460 .